probable ATP-binding component of ABC transporter (PA5074)

Organism: Pseudomonas aeruginosa PAO1
Location: Cytoplasmic Membrane
Specific function: ATP binding, ATPase activity

Gene Ontology:
Function: ATP binding; ATPase activity